Pathway figure: Differential Co-Expression Network Analysis Reveals Key Hub-High Traffic Genes as Potential Therapeutic Targets for COVID-19 Pandemic
Paper: Differential Co-Expression Network Analysis Reveals Key Hub-High Traffic Genes as Potential Therapeutic Targets for COVID-19 Pandemic. Aliakbar Hasankhani, et al. Front Immunol. 2021;12:789317. PMC8714803, F7
Possible Homo sapiens genes, matched automatically to the figure's text: MAP3K10, JUN, ACD, MKNK2, AGAP2, FASN, GRK2, TH, ICE1, TNK2, MED25, SGSM2, SCRIB, KDM2B, PRKACA, ABCC1, TSC2, ATP2A3, ATP13A1

Caption: The Gene, Gene Ontology and pathway, related modules involved in the disease severity of COVID-19.
